Organism: Shigella flexneri

Member: Succinate dehydrogenase hydrophobic membrane anchor subunit, gene sdhD (SF0575), UniProt P0AC46
  Cofactors: heme
  Location: Cell inner membrane; Multi-pass membrane protein
  Function: Membrane-anchoring subunit of succinate dehydrogenase (SDH).

Sub-pathway: (S)-malate from fumarate
Step 1 of 1: Fumarate hydratase class II, gene fumC (SF1634), UniProt Q83ML8, EC 4.2.1.2
  (S)-malate = fumarate + H2O [RHEA:12460]
  Location: Cytoplasm
  Function: Involved in the TCA cycle. Catalyzes the stereospecific interconversion of fumarate to L-malate.
  Evidence for the pathway: by sequence model

Sub-pathway: succinate from succinyl-CoA (ligase route)
Step 1 of 1: Succinate--CoA ligase [ADP-forming] subunit beta, gene sucC (SF0569), UniProt P0A839, EC 6.2.1.5
  succinyl-CoA + ADP + phosphate => succinate + ATP + CoA [RHEA:17661]
  succinyl-CoA + GDP + phosphate => GTP + succinate + CoA [RHEA:22120]
  Cofactors: Mg(2+)
  Function: Succinyl-CoA synthetase functions in the citric acid cycle (TCA), coupling the hydrolysis of succinyl-CoA to the synthesis of either ATP or GTP and thus represents the only step of substrate-level phosphorylation in the TCA. The beta subunit provides nucleotide specificity of the enzyme and binds the substrate succinate, while the binding sites for coenzyme A and phosphate are found in the alpha subunit.
  Evidence for the pathway: by sequence model

Pathway: tricarboxylic acid cycle (carbohydrate metabolism) in Shigella flexneri.
